Organism: Saccharomyces cerevisiae S288C
Assembly: Heterodimer

Components:
ATG12 (Ubiquitin-like protein ATG12, UniProt P38316), 1 copy
ATG5 (Autophagy protein 5, UniProt Q12380), 1 copy

Evidence: physical interaction evidence used in manual assertion (ECO:0000353); intact:EBI-2639430
References: PMID 20056399

Complex: ATG12-ATG5 complex
Complex Portal accession: CPX-1848
Also called: APG12-APG5 complex

Essential for autophagy during nutrient deprivation, a catabolic process that sequesters undesired cellular material into autophagosomes for delivery to lysosomes for degradation. Contributes to nutrition homeostasis and damage control in eukaryotic cells. Acts as an E3-like ligase. This activity is dependent on ATP and two enzymes, ATG7 (P38862) an E1-like activating enzyme and ATG10 (Q07879) an E2-like conjugating enzyme. Required for lipidation of ATG8 (P38182) (e.g. to phosphatidylethanolamine) and associates with the vesicle membranes once bound to ATG16 (CPX-1849).

Properties: The ubiquitin-like molecule ATG12 is covalently conjugated to ATG5 via a glycyl-lysine isopeptide resulting from the sequential reactions of ATG7 and the E2-like enzyme ATG10.

Gene Ontology: autophagosome assembly (GO:0000045); macroautophagy (GO:0016236); cytosol (GO:0005829); transferase complex (GO:1990234); Atg8 ligase activity (GO:0019776)